Organism: Halobacterium salinarum (strain ATCC 700922 / JCM 11081 / NRC-1) (Halobacterium halobium)

Sub-pathway: carbamoyl phosphate from bicarbonate
Step 1 of 1: Carbamoyl phosphate synthase small chain, gene carA (VNG_1815G), UniProt Q9HP42, EC 6.3.5.5
  hydrogencarbonate + L-glutamine + 2 ATP + H2O = carbamoyl phosphate + L-glutamate + 2 ADP + phosphate + 2 H(+) [RHEA:18633]
  L-glutamine + H2O = L-glutamate + NH4(+) [RHEA:15889]
  Evidence for the pathway: by sequence model
Step 1 of 1: Carbamoyl phosphate synthase large chain, gene carB (VNG_1814G), UniProt Q9HP43, EC 6.3.4.16, 6.3.5.5
  hydrogencarbonate + L-glutamine + 2 ATP + H2O = carbamoyl phosphate + L-glutamate + 2 ADP + phosphate + 2 H(+) [RHEA:18633]
  hydrogencarbonate + NH4(+) + 2 ATP = carbamoyl phosphate + 2 ADP + phosphate + 2 H(+) [RHEA:18029]
  Cofactors: Mg(2+), Mn(2+)
  Function: Large subunit of the glutamine-dependent carbamoyl phosphate synthetase (CPSase). CPSase catalyzes the formation of carbamoyl phosphate from the ammonia moiety of glutamine, carbonate, and phosphate donated by ATP, constituting the first step of 2 biosynthetic pathways, one leading to arginine and/or urea and the other to pyrimidine nucleotides. The large subunit (synthetase) binds the substrates ammonia (free or transferred from glutamine from the small subunit), hydrogencarbonate and ATP and carries out an ATP-coupled ligase reaction, activating hydrogencarbonate by forming carboxy phosphate which reacts with ammonia to form carbamoyl phosphate.
  Evidence for the pathway: by sequence model

Sub-pathway: L-arginine from L-ornithine and carbamoyl phosphate
Step 2 of 3: Argininosuccinate synthase, gene argG (VNG_2437G), UniProt Q9HMQ2, EC 6.3.4.5
  L-citrulline + L-aspartate + ATP = 2-(N(omega)-L-arginino)succinate + AMP + diphosphate + H(+) [RHEA:10932]
  Location: Cytoplasm
  Evidence for the pathway: by sequence model
Step 3 of 3: Argininosuccinate lyase, gene argH (VNG_2436G), UniProt Q9HMQ3, EC 4.3.2.1
  2-(N(omega)-L-arginino)succinate = fumarate + L-arginine [RHEA:24020]
  Location: Cytoplasm
  Evidence for the pathway: by sequence model

Pathway: L-arginine biosynthesis (amino-acid biosynthesis) in Halobacterium salinarum (strain ATCC 700922 / JCM 11081 / NRC-1) (Halobacterium halobium).
